Homologous recombination (HR) and pathway choices
Regulation of Recombination and Genomic Maintenance. Wolf-Dietrich Heyer. Cold Spring Harb Perspect Biol. 2015 Aug;7(8):a016501. PMC4526751, F1

Homologous recombination (HR) and pathway choices. The pathways of double-strand break (DSB) repair include nonhomologous endjoing (NHEJ), alternative endjoining (aEJ, also called microhomology-mediated endjoining), which are differentiated whether the joint involves no or few nucleotides (1–5 nt) or greater (∼5–25 nt) homology. Single-strand annealing (SSA) is possible when the DSB is flanked by direct repeat sequences and requires extensive resection. HR includes several subpathways including break-induced replication (BIR), which leads to loss of heterozygosity, synthesis-dependent strand-annealing (SDSA), which leads to a noncrossover outcome, and the double Holliday junction pathway (dHJ), which through nucleolytic resolution of dHJs generates crossover and noncrossovers outcomes. Dissolution of dHJs, in contrast, leads exclusively to noncrossover products. One-sided DSBs result from passing of a replication fork through a nicked template. DSB repair by NHEJ/aEJ will lead to a genomic rearrangement, whereas HR repairs such damage with high fidelity. Addition of telomeres to any DSB leads to loss of the distal chromosomal DNA. Replication-associated DNA gaps can result from lesions that block DNA polymerases. Bypass of such lesions by translesion DNA polymerases (translesion synthesis) is mutagenic, whereas HR provides lesion tolerance with high fidelity. For replication forks with their leading strand blocked, fork regression (formation of a chicken foot) and the associated template switch provides another pathway of lesion bypass (not shown). MMEJ, Microhomology-mediated endjoining.

Automatic matches of the figure's words to Homo sapiens gene names (unchecked): KCNJ11, CALR, RASA1, ARMC9
